Pathway figure: Dormancy-like state induced by DDX21-NUCKS1-p27/p21 axis in CRC cells
Paper: Ubiquitination of DDX21 by HERC2 induces a dormancy-like phenotype via the NUCKS1-p21/p27 axis to promote radio-resistance in colorectal cancer cells. Yuqi Xiao, et al. Cell Death Dis. 2026 Dec;17(1). PMC13284300, F8
Candidate Homo sapiens genes, from OCR of the figure and alias matching: CCND1, DDX21, NUCKS1, HERC2

Caption: Under severe stress conditions such as serum-free suspension culture, colorectal cancer (CRC) cells undergo DDX21 protein degradation, which triggers a dormancy-like state. This dormancy-associated DDX21 depletion results in PD-L1 upregulation and enhanced therapy resistance. In dormancy-like CRC cells, HERC2 protein accumulates and binds to the core domain of DDX21, promoting its ubiquitination and subsequent degradation through K48- and K63-linked polyubiquitin chain formation. DDX21 could bind to the promoter region of NUCKS1 and mediate the degradation of downstream p21 and p27 proteins. Therefore, in dormancy-like CRC cells, downregulation of DDX21 suppresses CyclinD1 and NUCKS1 expression while increasing p21 and p27 accumulation, ultimately blocking G0/G1 to S phase transition and inducing dormancy-like phenotypes. Meanwhile, DDX21 expression is reciprocally regulated by phosphorylation cascades and canonical dormancy-associated pathways, exhibiting an inverse relationship with p-p38 MAPK activity while demonstrating a positive correlation with AKT phosphorylation status. This figure was created using Figdraw (https://www.figdraw.com)
